T-box(Ser) regulon
Staphylococcus epidermidis ATCC 12228, RegPrecise 3

Biological process: Amino acid metabolism
Effector: Ser-tRNA
Regulator family: RF00230
Regulog: T-box(Ser) - Staphylococcaceae
Regulator type: RNA regulatory element
Size: 1 genes in 1 operons
Method: comparative genomics reconstruction; positions are relative to the first gene's start codon

Regulated operons:
Operon serS
  Element: TTGTTCGTAGGACAA... at -295 (score 85.7)
  serS (SE0007): Seryl-tRNA synthetase (EC 6.1.1.11)
